Pathway figure: Identification of the serine biosynthesis pathway as a critical component of BRAF inhibitor resistance of melanoma, pancreatic, and non-small cell lung cancer cells
Paper: Identification of the serine biosynthesis pathway as a critical component of BRAF inhibitor resistance of melanoma, pancreatic, and non-small cell lung cancer cells. Kayleigh C. Ross, et al. Mol Cancer Ther. ;16(8):1596-1609. PMC5544579, F7

Caption: Cascade A represents SK-MEL-28 cellular response to BRAF V600E inhibitors (BRAFi) within the BRAF V600E mutation. Cascade B represents acquired BRAFi resistant SK-MEL-28VR1 cellular response to BRAFi within the mutation profile. Acquired resistance causes a paradoxical induction of the MAPK cascade without gemcitabine pre-treatment. Gemcitabine pre-treatment followed by BRAFi leads to induction of the MAPK cascade and induction of serine synthesis while cells are arrested. Induction of serine synthesis leads to an induction of the folate cycle for nucleotide synthesis. These series of events lead to cell death due to conflicting activation of cellular signaling pathway causing cell cycle arrest signal from gemcitabine-induced DNA damage and activation of MAPK signaling pathway by BRAF inhibitors. Cascade C shows sensitization of BRAF WT pancreatic cancer BxPC3M1 and non-small cell lung cancer NCI-H2122 cells to BRAF inhibitors by gemcitabine pre-treatment. In these BRAF WT cell lines, gemcitabine induces cell cycle arrest. Addition of BRAF inhibitors to the arrested cells induces the MAPK cascade leading to increased serine synthesis and folate synthesis. These series of events lead to cell death due to conflicting activation of cellular signaling pathway causing cell cycle arrest from gemcitabine-induced DNA damage and activation of MAPK signaling pathway by BRAF inhibitors. The actual mechanism of cell death is as yet unknown.
